Ortholog: nerve growth factor, alpha
KEGG ortholog K05451
Symbol: NGFA

[Pathways]
* MAPK signaling pathway (map04010)
* Ras signaling pathway (map04014)
* Rap1 signaling pathway (map04015)
* Calcium signaling pathway (map04020)
* Cytokine-cytokine receptor interaction (map04060)
* PI3K-Akt signaling pathway (map04151)
* Inflammatory mediator regulation of TRP channels (map04750)

[Functional classification]
* KEGG Orthology (KO) > Brite Hierarchies > Protein families: signaling and cellular processes > Cytokines and growth factors
* Cytokines and growth factors > Growth factors > Growth factors (RTK binding)

[Genes in model organisms]
* Mus musculus (house mouse): Klk1b4, TaxonomyKoalaUniProt

[References]
* Reichardt LF. Neurotrophin-regulated signalling pathways. Philos Trans R Soc Lond B Biol Sci 361:1545-64 (2006) doi:10.1098/rstb.2006.1894
